multidrug efflux pump
KEGG ortholog K07789
Symbol: mdtC

[Pathways]
Two-component system (map02020)

[Functional classification]
KEGG Orthology (KO) > Brite Hierarchies > Protein families: signaling and cellular processes > Transporters
Transporters > Other transporters > Electrochemical potential-driven transporters

[Genes in model organisms]
Escherichia coli K-12 MG1655: mdtC
Pseudomonas aeruginosa PAO1: PA2526

[Cross-references]
COG: COG0841
TC: 2.A.6.2

[References]
Nagakubo S et al. The putative response regulator BaeR stimulates multidrug resistance of Escherichia coli via a novel multidrug exporter system, MdtABC. J Bacteriol 184:4161-7 (2002) PMID:12107133
